Organism: Homo sapiens

Complexes listed under this subunit:
- Microprocessor complex: [this subunit] x2, DROSHA [CORUM, Compleat, ComplexPortal, PDB, SIGNOR, SPIKE, hu.MAP, hu.MAP2; PMID 15574589, 17765891, 14755292, 24581491, 15531877; PDB:9asm, PDB:9asn, PDB:9aso, PDB:6v5b, PDB:9asp, PDB:6lxe, PDB:6v5c, PDB:6lxd]

Subunit: DGCR8